PAK1IP1 (PAK1 interacting protein 1)
Signalling relations curated in SPIKE. Organism: Homo sapiens.

- Downstream: PAK1IP1 inhibits (-) PAK1 by physical interaction [Xia 2001, PMID 11371639]